MNXR180049: TR_met819_c_m

Reaction: Ferrocytochrome b5 (MNXM726619) [side 1] = Ferrocytochrome b5 (MNXM726619) [side 2]
Mass and charge balanced. Transport between compartments.

The same reaction in each source database:
- ModelSEED rxn31752 (TR_met819_c_m): Ferrocytochrome b5 [inside] = Ferrocytochrome b5 [outside]
- ModelSEED rxn31754 (TR_met819_c_r): Ferrocytochrome b5 [inside] = Ferrocytochrome b5 [outside]
- ModelSEED rxn31756 (TR_met819_c_p): Ferrocytochrome b5 [inside] = Ferrocytochrome b5 [outside]
